Cyclic GMP
Mus musculus, Comparative Toxicogenomics Database, MeSH D006152

Cyclic GMP results in increased expression of mRNA:
- Il12rb2 (PMID 12451176)

Interactions in context:
- APOE gene mutant form results in decreased abundance of Cyclic GMP (PMID 11397713)
- CAT protein inhibits the reaction [GCH1 gene mutant form results in increased abundance of Cyclic GMP] (PMID 25490417)
- EPO protein inhibits the reaction [GCH1 gene mutant form results in increased abundance of Cyclic GMP] (PMID 25490417)
- EPO protein inhibits the reaction [HPH1 gene mutant form results in decreased abundance of Cyclic GMP] (PMID 25041251)
- GCH1 gene mutant form results in increased abundance of Cyclic GMP (PMID 25490417)
- GCH1 protein affects the abundance of Cyclic GMP (PMID 21963838)
- HMOX2 affects the abundance of Cyclic GMP (PMID 16181104)
- HPH1 gene mutant form results in decreased abundance of Cyclic GMP (PMID 22784235, 25041251)
- NOS3 protein affects the reaction [Ramipril results in increased abundance of Cyclic GMP] (PMID 16891913)
- NPPA protein results in increased abundance of Cyclic GMP (PMID 12582005)
- VIM protein affects the susceptibility to [Acetylcholine co-treated with Cyclic GMP co-treated with Indomethacin] (PMID 11588525)

Effects on cell and tissue processes:
- Cyclic GMP results in decreased apoptotic DNA fragmentation, in Spleen, B-Lymphocytes, Cells, Cultured (PMID 7706495)
- Cyclic GMP results in decreased apoptotic process, in Spleen, B-Lymphocytes, Cells, Cultured (PMID 7706495)
- 5-Methoxypsoralen inhibits the reaction [[Streptozocin results in increased cGMP metabolic process] which results in decreased abundance of Cyclic GMP], in Hippocampus (PMID 34428446)
- [D-Aspartic Acid affects cGMP metabolic process] which results in increased abundance of Cyclic GMP, in Cerebellum (PMID 18842900)
- [Streptozocin results in increased cGMP metabolic process] which results in decreased abundance of Cyclic GMP, in Hippocampus (PMID 34428446)
- Tadalafil inhibits the reaction [[Streptozocin results in increased cGMP metabolic process] which results in decreased abundance of Cyclic GMP], in Hippocampus (PMID 34428446)
- [Cyclic AMP co-treated with Cyclic GMP] results in increased glycerol transmembrane transport, in Adipose Tissue, Brown, Cells, Cultured (PMID 27247380)
- Cyclic GMP results in increased glycerol transmembrane transport, in Adipose Tissue, Brown, Cells, Cultured (PMID 27247380)
